Organism: Geotalea uraniireducens (strain Rf4) (Geobacter uraniireducens)

Sub-pathway: L-isoleucine from 2-oxobutanoate
Step 2 of 4: Ketol-acid reductoisomerase (NADP(+)), gene ilvC (Gura_3718), UniProt A5G7V3, EC 1.1.1.86
  (2R)-2,3-dihydroxy-3-methylbutanoate + NADP(+) = (2S)-2-acetolactate + NADPH + H(+) [RHEA:22068]
  (2R,3R)-2,3-dihydroxy-3-methylpentanoate + NADP(+) = (S)-2-ethyl-2-hydroxy-3-oxobutanoate + NADPH + H(+) [RHEA:13493]
  Cofactors: Mg(2+)
  Evidence for the pathway: by sequence model
Step 3 of 4: Dihydroxy-acid dehydratase, gene ilvD (Gura_3721), UniProt A5G7V6, EC 4.2.1.9
  (2R)-2,3-dihydroxy-3-methylbutanoate => 3-methyl-2-oxobutanoate + H2O [RHEA:24809]
  (2R,3R)-2,3-dihydroxy-3-methylpentanoate => (S)-3-methyl-2-oxopentanoate + H2O [RHEA:27694]
  Cofactors: [2Fe-2S] cluster, Mg(2+)
  Evidence for the pathway: by sequence model

Pathway: L-isoleucine biosynthesis (amino-acid biosynthesis) in Geotalea uraniireducens (strain Rf4) (Geobacter uraniireducens).
